Candidate Homo sapiens genes, from OCR of the figure and alias matching: IL4, NOTCH2, NOTCH1, NOTCH3, NOTCH4

Paper: The Notch signaling pathway promotes basophil responses during helminth-induced type 2 inflammation. Lauren M. Webb, et al. J Exp Med. 2019 Jun 3;216(6):1268-1279. PMC6547860, GA
Pathway figure: The Notch signaling pathway promotes basophil responses during helminth-induced type 2 inflammation
